Type: protein
Organism: Homo sapiens

Curated causal relations that act on it:
AMPK (complex: PRKAB2, PRKAG1, PRKAA2, PRKAA1, PRKAG3, PRKAG2, PRKAB1) up-regulates the activity of [this protein] by phosphorylation at Thr32 (PRGIRLYtYEQIPGS).
  Evidence (PMID 26834238; Homo sapiens, HEK-293 cell): Firstly, [this protein] functions as a scaffold protein that facilitates the formation of ATG14L- but not UVRAG-linked VPS34 complex, leading to elevated capacity of PI(3)P generation ahead of starvation signals. Secondly, AMPK phosphorylates [this protein] at threonine 32 and switches on PI(3)P production to initiate autophagosome formation swiftly after glucose starvation.

Regulated entity: PAQR3
Identifier: Q6TCH7
Protein name: Progestin and adipoQ receptor family member 3